Organism: Homo sapiens
Source: DisGeNet, disease

Members (2):
DES, DNAJB6

Category: MUSCULAR DYSTROPHY, LIMB-GIRDLE, TYPE 1E